Organism: Homo sapiens
Source: CSPA celltype, cell type

Members (221):
ABCA7, ABCC5, ADAM10, ADAM8, ADCY9, ADGRE5, ADGRF1, ALCAM, ANO6, ANO9, APLF, APMAP, ATG9A, ATP1A1, ATP1B1, ATP1B3, ATP6AP1, ATP6V0A1, ATRN, BIRC6, BMPR2, BSG, BST2, BTN2A1, CADM4, CCDC126, CCR7, CD151, CD164, CD180, CD19, CD1C, CD22, CD274, CD37, CD38, CD40, CD44, CD46, CD47, CD48, CD53, CD55, CD59, CD63, CD70, CD72, CD74, CD79A, CD79B
CD80, CD82, CD83, CDH2, CEACAM1, CLDND1, CLPTM1, CLU, CNNM4, CNR2, CSPG5, CXCL16, CXCR5, DSG2, DYNC2H1, ECE1, EMB, EMC1, ENPP4, ENTPD1, EPHB1, EVI2A, F5, FAM234A, FAS, FCRL2, FCRL3, GALNT5, GAPDH, GGT1, GLG1, GNPTAB, GOLM2, GPR155, HLA-DPA1, HLA-DPB1, HLA-DRA, HLA-DRB4, HS2ST1, HYOU1, ICAM1, ICAM2, ICAM3, ICAM5, ICOSLG, IFI30, IFNAR1, IFNGR1, IGF1R, IGHM
IGSF8, IL10RA, IL10RB, IL17RB, IL2RG, IL3RA, ITGA3, ITGAV, ITGB1, ITGB2, ITGB5, ITGB7, KRT1, LAMC1, LAMP1, LAMP2, LMAN2, LMBRD1, LNPEP, LRRC32, LRRC8A, LY75, M6PR, MAN2A1, MAN2B1, MCAM, MILR1, MPZL1, MPZL2, MR1, MRC2, MS4A1, MUC16, NAV2, NCSTN, NECTIN1, NEO1, NPTN, NUP210, P2RY8, PACC1, PARM1, PDCD1, PDE4B, PECAM1, PHB2, PIGS, PIGT, PKM, PLD3
PLD4, PLP2, PLTP, PLXNA1, PLXNB2, PRNP, PTPRC, PTPRJ, RPLP2, RPN1, S1PR1, SCARB1, SEL1L, SEMA4D, SEMA7A, SIGLEC10, SIRPA, SLAMF7, SLC11A2, SLC12A2, SLC12A6, SLC19A1, SLC19A2, SLC1A4, SLC23A2, SLC29A1, SLC29A2, SLC2A1, SLC2A5, SLC39A10, SLC39A14, SLC39A6, SLC3A2, SLC43A3, SLC44A1, SLC44A2, SLC46A1, SLC4A7, SLC6A6, SLC6A9, SLC7A1, SLC9A1, SLC9A7, SLIT3, SNRPD2, SORL1, SORT1, SPPL2B, SSR1, SSR2
ST14, ST3GAL1, STT3A, STT3B, SUN1, SUN2, SYPL1, TFRC, TGFB1, THBS1, TLR9, TM9SF1, TM9SF3, TMED4, TMED9, TMEM245, TMEM30A, TNFRSF17, TSPAN3, ULBP2, VTN

Category: HBL1